SEC11A: pathway-derived functional interactions
Reactome functional interaction network. Organism: Homo sapiens.

SEC11A acts on [catalysis] AVP, DDOST, FAU, GCG, GHRL, GIP, OXT, RPL10, RPL10A, RPL11, RPL12, RPL13, RPL13A, RPL14, RPL15, RPL17, RPL18, RPL18A, RPL19, RPL21, RPL22, RPL23, RPL23A, RPL24, RPL26, RPL27, RPL27A, RPL28, RPL29, RPL3, RPL30, RPL31, RPL32, RPL34, RPL35, RPL35A, RPL36, RPL36A, RPL37, RPL37A, RPL38, RPL39, RPL4, RPL41, RPL5, RPL6, RPL7, RPL7A, RPL8, RPL9, RPLP0, RPLP1, RPLP2, RPN1, RPN2, RPS10, RPS11, RPS12, RPS13, RPS14, RPS15, RPS15A, RPS16, RPS17, RPS18, RPS19, RPS2, RPS20, RPS21, RPS23, RPS24, RPS25, RPS26, RPS27, RPS27A, RPS28, RPS29, RPS3, RPS3A, RPS4X, RPS4Y1, RPS5, RPS6, RPS7, RPS8, RPS9, RPSA, SEC61B, SEC61G, SSR1, SSR2, SSR3, SSR4, TRAM1, UBA52.
SEC11A is functionally linked, without direction, to [same complex] SEC11C, SPCS1, SPCS2, SPCS3.